Automatic matches of the figure's words to Caenorhabditis elegans gene names (unchecked): unc-13, egl-30, unc-31, gsa-1

Caption: Alternative models for the function of presynaptic UNC-31 (CAPS). As indicated by our results, both A and B show UNC-31 acting in the same cells as neuronal Gαs, in the same molecular pathway as Gαs, upstream of Gαs, with a site of action at or near the synaptic active zone, and not directly interacting with the Gαqpathway. Both models depict CAPS acting as a dense-core vesicle priming protein as described in vertebrate studies (). (A) UNC-31 exerts its effects on the Gαspathway via exocytosis of a dense-core vesicle neurotransmitter/neuropeptide that then locally activates a G protein-coupled receptor that is already present in the presynaptic membrane. (B) UNC-31 exerts its effects on the Gαspathway via exocytotic deposition of one or more G protein-coupled receptors in the presynaptic membrane, similar to the phenomena described in vertebrate neuronal cell bodies ().
Paper: Presynaptic UNC-31 (CAPS) Is Required to Activate the Gαs Pathway of the Caenorhabditis elegans Synaptic Signaling Network. Nicole K. Charlie, et al. Genetics. 2006 Feb;172(2):943-961. PMC1456257, Figure 11
Pathway figure: Alternative models for the function of presynaptic UNC-31 (CAPS)
